MON1-CCZ1 guanyl-nucleotide exchange factor complex, MON1B variant
Organism: Homo sapiens
Complex Portal accession: CPX-8152
Also called: Mon1-Ccz1-C18orf8 complex; MCC complex

Guanyl-nucleotide exchange factor complex required to activate the endosomal GTPase RAB7A/B (P51149/Q96AH8). The complex is recruited to endosomal membranes by phosphatidylinositol 3-phosphate and its activation of RAB7 drives RAB5 (P20339/P61020)-to-RAB7 conversion, endosome maturation and fusion with the vacuolar/lysosomal compartment. RAB7 activation additionally causes NPC1 (O15118)-dependent lysosomal cholesterol export.

Gene Ontology: Mon1-Ccz1 complex (GO:0035658); guanyl-nucleotide exchange factor activity (GO:0005085); GTPase activator activity (GO:0005096); late endosome (GO:0005770)

Components:
- CCZ1 (Vacuolar fusion protein CCZ1 homolog, UniProt P86791)
- MON1B (Vacuolar fusion protein MON1 homolog B, UniProt Q7L1V2)
- RMC1 (Regulator of MON1-CCZ1 complex, UniProt Q96DM3)

Reactome: R-HSA-8877446
Evidence: physical interaction evidence used in manual assertion (ECO:0000353); intact:EBI-46436088
References: PMID 33144569